MNXR156010: Glycosyl-4,4'-diaponeurosporenoate acyltransferase

Reaction: 12methedecACP c (MNXM1091594) + Glucosyl-4,4'-diaponeurosporenoate (MNXM1092985) = Staphyloxanthin (MNXM1092474) + acyl carrier protein
Not balanced or not checked.
Compounds:
- 12methedecACP c (MNXM1091594; biggM:12methedec)
- Glucosyl-4,4'-diaponeurosporenoate (MNXM1092985; biggM:g44dpnspo)
- Staphyloxanthin (MNXM1092474; biggM:ST_xan)
- acyl carrier protein (named as in the source reaction)

The same reaction in each source database:
- BiGG DPNSPAT (Glycosyl-4,4'-diaponeurosporenoate acyltransferase): Acyl carrier protein + Staphyloxanthin; beta-D-glucopyranosyl 1-O-(4,4'-diaponeurosporen-4-oate)-6-O-(12-methyltetradecanoate) = 12methedecACP c + Glucosyl-4,4'-diaponeurosporenoate
